GNL3: pathway-derived functional interactions
Reactome functional interaction network. Organism: Homo sapiens.

GNL3 acts on [activation] PELP1, SENP3, TEX10, WDR18.
GNL3 is acted on by [expression control] EGR1, MYC.
GNL3 is functionally linked, without direction, to [same complex, same reaction] PES1.
GNL3 is functionally linked, without direction, to [same complex] DDX21, EBNA1BP2.
GNL3 is functionally linked, without direction, to [same reaction] BOP1, LAS1L, NOL9, WDR12.